# conserved hypothetical protein (PA1416)

Organism: Pseudomonas aeruginosa PAO1
Location: Cytoplasmic
General function: oxidation-reduction process
Specific function: UDP-N-acetylmuramate dehydrogenase activity, oxidoreductase activity, catalytic activity, flavin adenine dinucleotide binding, oxidoreductase activity, acting on CH-OH group of donors